3,5,7,9,11,13,15,17,19-Nonaoxo-henicosanoyl-[acp] (cpd13418) in ModelSEED biochemistry

formula C21H23O10RS, charge 0, mass 468.0; SMILES *SC(=O)CC(=O)CC(=O)CC(=O)CC(=O)CC(=O)CC(=O)CC(=O)CC(=O)CC(=O)CC

KEGG C12355

Formed in:
- 9 Malonyl-CoA + Propionyl-CoA <=> 9 CoA + 9 CO2 + 3,5,7,9,11,13,15,17,19-Nonaoxo-henicosanoyl-[acp] (rxn07134, EC 2.3.1.-)
- 9 Malonyl-CoA + Propionyl-CoA + ACP <=> 9 CoA + 9 CO2 + 3,5,7,9,11,13,15,17,19-Nonaoxo-henicosanoyl-[acp] (rxn39744)
Consumed in:
- NADH + H+ + 3,5,7,9,11,13,15,17,19-Nonaoxo-henicosanoyl-[acp] <=> NAD + 9-Hydroxy-3,5,7,11,13,15,17,19-nonaoxo-henicosanoyl-[acp] (rxn07137)
- 3,5,7,9,11,13,15,17,19-Nonaoxo-henicosanoyl-[acp] <=> H+ + 7,9,12-Decaketide intermediate 4 (rxn16121)